Caption: Schema of C4 photosynthetic pathway in Miscanthus. Two cells types, mc and bundle sheath cells, are involved in C4 plant carbon fixation. CA, carbonic anhydrase; PEPC, phosphoenolpyruvate carboxylase; PPT, phosphoenolpyruvate/phosphate translocator; MEP, metabolite transporters at the envelope membrane; MDH, NADP-malate dehydrogenase; PPDK-RP, PPDK regulatory protein; PPDK, pyruvate orthophosphate dikinase; DiT, 2-oxoglutarate/malate translocator; ME (NADP), NADP-dependent malic enzyme; PEPCK, phosphoenolpyruvate carboxykinase; PEP, phosphoenolpyruvate; OAA, oxaloacetate; PYR, pyruvate; 3PGA,3-phosphoglycerate; F6P, fructose-6-phosphate; Asp, aspartate.
Paper: Transcriptomics and proteomics reveal genetic and biological basis of superior biomass crop Miscanthus. Jiajing Sheng, et al. Sci Rep. 2017;7:13777. PMC5653860, Figure 6
Pathway figure: Schema of C4 photosynthetic pathway in Miscanthus
